Organism: Pelagibacter ubique (strain HTCC1062)

Sub-pathway: 1-deoxy-D-xylulose 5-phosphate from D-glyceraldehyde 3-phosphate and pyruvate
Step 1 of 1: 1-deoxy-D-xylulose-5-phosphate synthase, gene dxs (SAR11_0611), UniProt Q4FN07, EC 2.2.1.7
  D-glyceraldehyde 3-phosphate + pyruvate + H(+) = 1-deoxy-D-xylulose 5-phosphate + CO2 [RHEA:12605]
  Cofactors: Mg(2+), thiamine diphosphate
  Function: Catalyzes the acyloin condensation reaction between C atoms 2 and 3 of pyruvate and glyceraldehyde 3-phosphate to yield 1-deoxy-D-xylulose-5-phosphate (DXP).
  Evidence for the pathway: by sequence model

Pathway: 1-deoxy-D-xylulose 5-phosphate biosynthesis (metabolic intermediate biosynthesis) in Pelagibacter ubique (strain HTCC1062).
